GMP biosynthesis in Shewanella baltica (strain OS155 / ATCC BAA-1091)

Class: Purine metabolism

Sub-pathway: GMP from XMP (L-Gln route)
Step 1 of 1: GMP synthase [glutamine-hydrolyzing], gene guaA (Sbal_2983), UniProt A3D6V2, EC 6.3.5.2
  XMP + L-glutamine + ATP + H2O = GMP + L-glutamate + AMP + diphosphate + 2 H(+) [RHEA:11680]
  Function: Catalyzes the synthesis of GMP from XMP.
  Evidence for the pathway: by sequence model
